Dnase1: innate immunity interactions
Curated in InnateDB. Organism: Mus musculus.

Complex of 20 interactors (physical association). pull down, B cell, B-lymphoma cell line, PMID 21186367